A tailoring enzyme of natural product biosynthesis.

Organism: Amycolatopsis balhimycina DSM 5908
Cluster: balhimycin (MIBiG BGC0000311)
Cofactors: Heme, Fe
Entry retired

Reaction 1: cyclization. Introduces the first crosslink (biaryl ether) between hpg4 and bht6 of the balhimycin precursor.
  CC(C)CC(N)C(=O)NC(C(=O)NC(CC(N)=O)C(=O)NC(C(=O)NC(C(=O)NC(C(=O)O)C(O)c1ccc(O)c(Cl)c1)c1ccc(O)cc1)c1ccc(O)cc1)C(O)c1ccc(O)c(Cl)c1 => CC(C)CC(N)C(=O)NC(C(=O)NC(CC(N)=O)C(=O)NC1C(=O)NC(c2ccc(O)cc2)C(=O)NC(C(=O)O)C(O)c2ccc(c(Cl)c2)Oc2cc1ccc2O)C(O)c1ccc(O)c(Cl)c1 (The reaction might be less specific than depicted in the reaction SMARTS. There is no detailed study on the specificity so far. Furthermore, the substrate probably needs to be bound to a PCP domain in order to be recognized.) [intermediate]
  reaction SMARTS: [#6:1]-[#6:2](-[#6:67])-[#6:3]-[#6:4](-[#7:66])-[#6:5](=[#8:65])-[#7:6]-[#6:7](-[#6:55](-[#8:64])-[#6:56]1:[#6:63]:[#6:62]:[#6:60](-[#8:61]):[#6:58](-[Cl:59]):[#6:57]:1)-[#6:8](=[#8:54])-[#7:9]-[#6:10](-[#6:50]-[#6:51](-[#7:53])=[#8:52])-[#6:11](=[#8:49])-[#7:12]-[#6:13](-[#6:21](=[#8:48])-[#7:22]-[#6:23](-[#6:31](=[#8:47])-[#7:32]-[#6:33](-[#6:37](-[#8:46])-[#6:38]1:[#6:45]:[#6:44]:[#6:42](-[#8:43]):[#6:40](-[Cl:41]):[#6:39]:1)-[#6:34](-[#8:36])=[#8:35])-[#6:24]1:[#6:30]:[#6:29]:[#6:27](-[#8:28]):[#6:26]:[#6:25]:1)-[#6:14]1:[#6:20]:[#6:19]:[#6:17](-[#8:18]):[#6:16]:[#6:15]:1>>[#6:1]-[#6:2](-[#6:67])-[#6:3]-[#6:4](-[#7:66])-[#6:5](=[#8:65])-[#7:6]-[#6:7](-[#6:55](-[#8:64])-[#6:56]1:[#6:63]:[#6:62]:[#6:60](-[#8:61]):[#6:58](-[Cl:59]):[#6:57]:1)-[#6:8](=[#8:54])-[#7:9]-[#6:10](-[#6:50]-[#6:51](-[#7:53])=[#8:52])-[#6:11](=[#8:49])-[#7:12]-[#6:13]1-[#6:21](=[#8:48])-[#7:22]-[#6:23](-[#6:24]2:[#6:25]:[#6:26]:[#6:27](-[#8:28]):[#6:29]:[#6:30]:2)-[#6:31](=[#8:47])-[#7:32]-[#6:33](-[#6:34](-[#8:36])=[#8:35])-[#6:37](-[#8:46])-[#6:38]2:[#6:45]:[#6:44]:[#6:42](:[#6:40](-[Cl:41]):[#6:39]:2)-[#8:43]-[#6:16]2:[#6:17](:[#6:19]:[#6:20]:[#6:14]-1:[#6:15]:2)-[#8:18]
  evidence: Knock-out studies; doi:10.1002/1521-3773(20011217)40:24%3C4688::aid-anie4688%3E3.0.co;2-m, doi:10.1016/j.jbiotec.2006.04.009

References: doi:10.1016/j.jbiotec.2006.04.009, doi:10.1128/AAC.43.7.1565, doi:10.1002/1521-3773(20011217)40:24%3C4688::aid-anie4688%3E3.0.co;2-m

The enzyme is OxyB, Cytochrome P450 (MITE MITE0000025; uniprot UPI00021436EF, genpept AEI58869.1).